NR1H4: innate immunity interactions
Curated in InnateDB. Organism: Homo sapiens.

- NR1H4 interacts with ABCB11 (physical association; ABCB11 dna). chromatin immunoprecipitation assay, liver, PMID 25675114; chromatin immunoprecipitation assay, hepatocyte, hepatoma cell line, PMID 28267333
- NR1H4 interacts with PRKCZ (physical association; PRKCZ as enzyme, NR1H4 as enzyme target). protein kinase assay, sarcoma cell line, PMID 18668687
- NR1H4 interacts with UGT2B10 (physical association; UGT2B10 dna). chromatin immunoprecipitation assay, hepatocyte, hepatoma cell line, PMID 28267333